Pathway figure: MOR activation pathway leading to ICa inhibition in the VANs
Paper: Activation of μ-opioid receptors inhibits calcium-currents in the vestibular afferent neurons of the rat through a cAMP dependent mechanism. Emmanuel Seseña, et al. Front Cell Neurosci. 2014;8:90. PMC3973932, F10
Candidate Mus musculus genes, from OCR of the figure and alias matching: gp, ac, Gy

Caption: MOR activation pathway leading to ICa inhibition in the VANs. The use of PTX showed that the ICa inhibition by MOR activation is Gαi/o dependent. Use of paired pulses showed that the VD signaling mechanism does not significantly participate in the ICa inhibition. The use of forskolin, 8-Br-cAMP, IBMX, H89, and okadaic acid indicate that the ICa inhibition (LVA and HVA) by MOR activation is mediated by the cAMP pathway. Involving the Gαi/o inhibition, AC inhibition, decreased of cAMP levels, decreased of PKA activity and decreased of PKA-dependent phosphorylation of calcium channels. In the scheme, arrow-endings indicate activation and the line-endings indicate inhibition. The names and lines in red indicate the drugs used. AC, Adenylyl cyclase; GP, G Protein; PDE, Phosphodiesterase; VD, Voltage dependent signaling mechanism; VGCC, Voltage gated calcium channels; VI, Voltage independent signaling mechanism.
